UBE2Q2P2 (Homo sapiens): relations recorded in Comparative Toxicogenomics Database

UBE2Q2P2 is affected by sodium arsenite [PMID 34032870]; sunitinib [PMID 31533062].